Pathway figure: MicroRNAs as Potential Targets for Therapeutic Intervention With Metastasis of Non-small Cell Lung Cancer
Paper: MicroRNAs as Potential Targets for Therapeutic Intervention With Metastasis of Non-small Cell Lung Cancer. ULRICH H WEIDLE, et al. Cancer Genomics Proteomics. 2019 Mar-Apr;16(2):99-119. PMC6489690, F3
Text mining of the figure suggests these Homo sapiens genes: CTNNB1, SFRP2, SMURF2, WIF1, AXIN1

Caption: . miR-128-3p mode of action. miR-128b is up-regulated in NSCLC samples compared to matching normal tissues. miR-128-3p activates Wnt/β- catenin and TGFβ signaling, resulting in pro-metastatic activity. Axin 1: WNT pathway inhibitor, cPP1: dual specificity protein tyrosine phosphatase 1. CSC: cancer stem cell, EMT: epithelial mesenchymal transition, SFRP2: secreted frizzled-related protein 2, SMURF2: smad ubiquitin regulatory factor 2, TGFβ: transforming growth factor β, WIF-1: WNT inhibitory factor 1, WNT: wingless-type MMTV integration site family member.
